Organism: Homo sapiens
Source: UbiBrowser, known E3 ligase substrates

Substrates (1):
- MARCHF5 (membrane associated ring-CH-type finger 5): PMID 31881323

E3 family: Other
E3 ubiquitin ligase: DDX58 (RNA sensor RIG-I)
